MNXR204938: reaction in the MetaNetX namespace

Reaction: Glucomannan (MNXM1108025) + 428 H2O (WATER) = 143 D-glucose (MNXM1364061) + 286 alpha-D-galactose (MNXM1364486)
Not balanced or not checked.
Compounds:
- Glucomannan (MNXM1108025; sabiorkM:5819), C24H42O21, charge 0, SMILES OC[C@H]1O[C@@H](O)[C@@H](O)[C@@H](O)C1O[C@@H]1O[C@H](CO)[C@@H](O[C@@H]2O[C@H](CO)[C@@H](O[C@@H]3O[C@H](CO)[C@@H](O)[C@H](O)[C@@H]3O)[C@H](O)[C@H]2O)[C@H](O)[C@@H]1O
- H2O (WATER; mnx:WATER), H2O, charge 0, SMILES [H]O[H]
- D-glucose (MNXM1364061; chebi:4167), C6H12O6, charge 0, SMILES OC[C@H]1OC(O)[C@H](O)[C@@H](O)[C@@H]1O
- alpha-D-galactose (MNXM1364486; chebi:28061), C6H12O6, charge 0, SMILES OC[C@H]1O[C@H](O)[C@H](O)[C@@H](O)[C@H]1O

The same reaction in each source database:
- VMH GLCMANNAN_DEGe: 428 Water + Konjac glucomannan => 143 D-glucose + 286 D-Galactose
- VMH GLCMANNAN_DEGepp: 428 Water + Konjac glucomannan => 143 D-glucose + 286 D-Galactose
